Organism: Staphylococcus aureus (strain N315)

Member: D-alanine--D-alanine ligase, gene ddl (SA1887), UniProt P63892, EC 6.3.2.4
  2 D-alanine + ATP = D-alanyl-D-alanine + ADP + phosphate + H(+) [RHEA:11224]
  Cofactors: Mg(2+), Mn(2+)
  Location: Cytoplasm
  Function: Cell wall formation.
  Evidence for the pathway: by sequence model
Member: Lipid II isoglutaminyl synthase (glutamine-hydrolyzing) subunit GatD, gene gatD (SA1707), UniProt A0A0H3JN63, EC 6.3.5.13, 3.5.1.2
  beta-D-GlcNAc-(1->4)-Mur2Ac(oyl-L-Ala-gamma-D-Glu-L-Lys-D-Ala-D-Ala)-di-trans,octa-cis-undecaprenyl diphosphate + L-glutamine + ATP + H2O = beta-D-GlcNAc-(1->4)-Mur2Ac(oyl-L-Ala-D-isoglutaminyl-L-Lys-D-Ala-D-Ala)-di-trans,octa-cis-undecaprenyl diphosphate + L-glutamate + ADP + phosphate + H(+) [RHEA:57928] PMID:22291598, PMID:30154570
  L-glutamine + H2O = L-glutamate + NH4(+) [RHEA:15889] PMID:22291598
  Evidence for the pathway: experimental (PMID:22291598)
Member: Monofunctional glycosyltransferase, gene mgt (SA1691), UniProt Q7A4S6, EC 2.4.99.28
  [GlcNAc-(1->4)-Mur2Ac(oyl-L-Ala-gamma-D-Glu-L-Lys-D-Ala-D-Ala)](n)-di-trans,octa-cis-undecaprenyl diphosphate + beta-D-GlcNAc-(1->4)-Mur2Ac(oyl-L-Ala-gamma-D-Glu-L-Lys-D-Ala-D-Ala)-di-trans,octa-cis-undecaprenyl diphosphate = [GlcNAc-(1->4)-Mur2Ac(oyl-L-Ala-gamma-D-Glu-L-Lys-D-Ala-D-Ala)](n+1)-di-trans,octa-cis-undecaprenyl diphosphate + di-trans,octa-cis-undecaprenyl diphosphate + H(+) [RHEA:23708]
  Location: Cell membrane; Single-pass membrane protein
  Function: Peptidoglycan polymerase that catalyzes glycan chain elongation using lipid-linked disaccharide-pentapeptide as the substrate.
  Evidence for the pathway: by sequence model
Member: Phospho-N-acetylmuramoyl-pentapeptide-transferase, gene mraY (SA1025), UniProt P68783, EC 2.7.8.13
  UDP-N-acetyl-alpha-D-muramoyl-L-alanyl-gamma-D-glutamyl-L-lysyl-D-alanyl-D-alanine + di-trans,octa-cis-undecaprenyl phosphate = Mur2Ac(oyl-L-Ala-gamma-D-Glu-L-Lys-D-Ala-D-Ala)-di-trans,octa-cis-undecaprenyl diphosphate + UMP [RHEA:21920]
  Cofactors: Mg(2+)
  Location: Cell membrane; Multi-pass membrane protein
  Function: Catalyzes the initial step of the lipid cycle reactions in the biosynthesis of the cell wall peptidoglycan: transfers peptidoglycan precursor phospho-MurNAc-pentapeptide from UDP-MurNAc-pentapeptide onto the lipid carrier undecaprenyl phosphate, yielding undecaprenyl-pyrophosphoryl-MurNAc-pentapeptide, known as lipid I.
  Evidence for the pathway: by sequence model
Member: UDP-N-acetylglucosamine 1-carboxyvinyltransferase 1, gene murA1 (SA1902), UniProt P84058, EC 2.5.1.7
  phosphoenolpyruvate + UDP-N-acetyl-alpha-D-glucosamine = UDP-N-acetyl-3-O-(1-carboxyvinyl)-alpha-D-glucosamine + phosphate [RHEA:18681]
  Location: Cytoplasm
  Function: Cell wall formation. Adds enolpyruvyl to UDP-N-acetylglucosamine.
  Evidence for the pathway: by sequence model
Member: UDP-N-acetylglucosamine 1-carboxyvinyltransferase 2, gene murA2 (SA1926), UniProt P65457, EC 2.5.1.7
  phosphoenolpyruvate + UDP-N-acetyl-alpha-D-glucosamine = UDP-N-acetyl-3-O-(1-carboxyvinyl)-alpha-D-glucosamine + phosphate [RHEA:18681]
  Location: Cytoplasm
  Function: Cell wall formation. Adds enolpyruvyl to UDP-N-acetylglucosamine.
  Evidence for the pathway: by sequence model
Member: UDP-N-acetylenolpyruvoylglucosamine reductase, gene murB (SA0693), UniProt P65463, EC 1.3.1.98
  UDP-N-acetyl-alpha-D-muramate + NADP(+) = UDP-N-acetyl-3-O-(1-carboxyvinyl)-alpha-D-glucosamine + NADPH + H(+) [RHEA:12248]
  Cofactors: FAD
  Location: Cytoplasm
  Evidence for the pathway: by sequence model
Member: UDP-N-acetylmuramate--L-alanine ligase, gene murC (SA1561), UniProt P65475, EC 6.3.2.8
  UDP-N-acetyl-alpha-D-muramate + L-alanine + ATP = UDP-N-acetyl-alpha-D-muramoyl-L-alanine + ADP + phosphate + H(+) [RHEA:23372]
  Location: Cytoplasm
  Function: Cell wall formation.
  Evidence for the pathway: by sequence model
Member: UDP-N-acetylmuramoylalanine--D-glutamate ligase, gene murD (SA1026), UniProt P0A090, EC 6.3.2.9
  UDP-N-acetyl-alpha-D-muramoyl-L-alanine + D-glutamate + ATP = UDP-N-acetyl-alpha-D-muramoyl-L-alanyl-D-glutamate + ADP + phosphate + H(+) [RHEA:16429]
  Location: Cytoplasm
  Function: Cell wall formation. Catalyzes the addition of glutamate to the nucleotide precursor UDP-N-acetylmuramoyl-L-alanine (UMA).
Member: UDP-N-acetylmuramoyl-L-alanyl-D-glutamate--L-lysine ligase, gene murE (SA0876), UniProt P65480, EC 6.3.2.7
  UDP-N-acetyl-alpha-D-muramoyl-L-alanyl-D-glutamate + L-lysine + ATP = UDP-N-acetyl-alpha-D-muramoyl-L-alanyl-gamma-D-glutamyl-L-lysine + ADP + phosphate + H(+) [RHEA:17969]
  Location: Cytoplasm
  Evidence for the pathway: by sequence model
Member: UDP-N-acetylglucosamine--N-acetylmuramyl-(pentapeptide) pyrophosphoryl-undecaprenol N-acetylglucosamine transferase, gene murG (SA1251), UniProt P65482, EC 2.4.1.227
  Mur2Ac(oyl-L-Ala-gamma-D-Glu-L-Lys-D-Ala-D-Ala)-di-trans,octa-cis-undecaprenyl diphosphate + UDP-N-acetyl-alpha-D-glucosamine = beta-D-GlcNAc-(1->4)-Mur2Ac(oyl-L-Ala-gamma-D-Glu-L-Lys-D-Ala-D-Ala)-di-trans,octa-cis-undecaprenyl diphosphate + UDP + H(+) [RHEA:23192]
  Location: Cell membrane; Peripheral membrane protein; Cytoplasmic side
  Evidence for the pathway: by sequence model
Member: Glutamate racemase, gene murI (SA0997), UniProt P63638, EC 5.1.1.3
  L-glutamate = D-glutamate [RHEA:12813]
  Function: Provides the (R)-glutamate required for cell wall biosynthesis.
  Evidence for the pathway: by sequence model
Member: Lipid II isoglutaminyl synthase (glutamine-hydrolyzing) subunit MurT, gene murT (SA1708), UniProt A0A0H3JUU7, EC 6.3.5.13
  beta-D-GlcNAc-(1->4)-Mur2Ac(oyl-L-Ala-gamma-D-Glu-L-Lys-D-Ala-D-Ala)-di-trans,octa-cis-undecaprenyl diphosphate + L-glutamine + ATP + H2O = beta-D-GlcNAc-(1->4)-Mur2Ac(oyl-L-Ala-D-isoglutaminyl-L-Lys-D-Ala-D-Ala)-di-trans,octa-cis-undecaprenyl diphosphate + L-glutamate + ADP + phosphate + H(+) [RHEA:57928] PMID:22291598, PMID:30154570
  beta-D-GlcNAc-(1->4)-Mur2Ac(oyl-L-Ala-gamma-D-Glu-L-Lys-D-Ala-D-Ala)-di-trans,octa-cis-undecaprenyl diphosphate + ATP = beta-D-GlcNAc-(1->4)-Mur2Ac(oyl-L-Ala-gamma-D-O-P-Glu-L-Lys-D-Ala-D-Ala)-di-trans,octa-cis-undecaprenyl diphosphate + ADP [RHEA:59488] PMID:22291598
  beta-D-GlcNAc-(1->4)-Mur2Ac(oyl-L-Ala-gamma-D-O-P-Glu-L-Lys-D-Ala-D-Ala)-di-trans,octa-cis-undecaprenyl diphosphate + NH4(+) = beta-D-GlcNAc-(1->4)-Mur2Ac(oyl-L-Ala-D-isoglutaminyl-L-Lys-D-Ala-D-Ala)-di-trans,octa-cis-undecaprenyl diphosphate + phosphate + H(+) [RHEA:57932] PMID:22291598
  Evidence for the pathway: experimental (PMID:22291598)
Member: Peptidoglycan editing factor PgeF, gene pgeF (SA1030), UniProt Q7A617, EC 3.5.-.-
  Cofactors: Cu(2+), Zn(2+)
  Location: Cytoplasm
  Function: Proofreading amidase that contributes to the maintenance of cell wall composition and integrity (By similarity). It prevents the mis-incorporation of both L-serine and glycine containing precursors into the peptidoglycan (PG) sacculi (By similarity). Acts by hydrolyzing UDP-N-acetylmuramoyl-L-serine (UDP-MurNAc-L-Ser) to release L-serine and UDP-N-acetylmuramoyl-glycine (UDP-MurNAc-Gly) to release glycine, thereby preventing the mis-incorporation of these amino acids into the PG and ensuring that only the correct PG precursor, UDP-MurNAc-L-Ala, is incorporated (By similarity).
  Evidence for the pathway: by similarity

Pathway: peptidoglycan biosynthesis (cell wall biogenesis) in Staphylococcus aureus (strain N315).
